MNXR137209: Long-chain-fatty-acid--CoA ligase 4

Reaction: hexadecanoyl-9-ene-acid (MNXM11808) + ATP (MNXM3) + CoA (MNXM727276) = diphosphate (MNXM11) + hexadecanoyl-9-ene-CoA (MNXM6289) + AMP (MNXM728294)
Not balanced or not checked.
Compounds:
- hexadecanoyl-9-ene-acid (MNXM11808; seedM:cpd16807)
- ATP (MNXM3; chebi:30616), C10H12N5O13P3, charge -4, SMILES NC1=NC=NC2=C1N=CN2[C@@H]1O[C@H](COP(=O)([O-])OP(=O)([O-])OP(=O)([O-])[O-])[C@@H](O)[C@H]1O
- CoA (MNXM727276; chebi:57287), C21H32N7O16P3S, charge -4, SMILES CC(C)(COP(=O)([O-])OP(=O)([O-])OC[C@H]1O[C@@H](N2C=NC3=C2N=CN=C3N)[C@H](O)[C@@H]1OP(=O)([O-])[O-])[C@@H](O)C(=O)NCCC(=O)NCCS
- diphosphate (MNXM11; chebi:33019), HO7P2, charge -3, SMILES [H]OP(=O)([O-])OP(=O)([O-])[O-]
- hexadecanoyl-9-ene-CoA (MNXM6289; seedM:cpd16808)
- AMP (MNXM728294; chebi:456215), C10H12N5O7P, charge -2, SMILES NC1=NC=NC2=C1N=CN2[C@@H]1O[C@H](COP(=O)([O-])[O-])[C@@H](O)[C@H]1O

The same reaction in each source database:
- ModelSEED rxn12924 (Long-chain-fatty-acid--CoA ligase 4; FAA4_3): ATP + CoA + H+ + hexadecanoyl-9-ene-acid = PPi + AMP + hexadecanoyl-9-ene-CoA
